Organism: Saccharomyces cerevisiae
Source: iPTMnet
Note: the organism is that of the substrates

Substrates (phosphorylation sites) (1):
- DBF2 (serine/threonine-protein kinase DBF2): S374 (PhosphoGRID); T544 (PhosphoGRID); S374 (UniProt); T544 (UniProt); PMID 11404483, 17563356, 18407956, 20489023, 15665377, 20702584

Enzyme: CDC15
